Curated chemical-gene interactions, Comparative Toxicogenomics Database
Organism: Rattus norvegicus

The compound binds to protein:
- Ar (PMID 31836225)

Compound: dimethyl 4-phthalate (MeSH C004782)
